Possible interaction between PI3K/AKT/mTOR network and PIM in ovarian cancer [,]
PIM Kinases and Their Relevance to the PI3K/AKT/mTOR Pathway in the Regulation of Ovarian Cancer. Aziz Ur Rehman Aziz, et al. Biomolecules. 2018 Mar;8(1):7. PMC5871976, Figure 4

Possible interaction between PI3K/AKT/mTOR network and PIM in ovarian cancer [,]. Metastasis-associated in colon cancer-1 (MACC1).
